phorbolol myristate acetate
Bos taurus, Comparative Toxicogenomics Database, MeSH C016658

Phorbolol myristate acetate results in decreased expression of mRNA:
- PTGS1 (PMID 14508638)

Interactions in context:
- [phorbolol myristate acetate co-treated with calyculin A] results in increased phosphorylation of CASR protein (PMID 17376781)
